Pathway figure: Amyloid-Beta Protein Clearance and Degradation (ABCD) Pathways and their Role in Alzheimer’s Disease
Paper: Amyloid-Beta Protein Clearance and Degradation (ABCD) Pathways and their Role in Alzheimer’s Disease. Robert J. Baranello, et al. Curr Alzheimer Res. ;12(1):32-46. PMC4820400, F2
Candidate Homo sapiens genes, from OCR of the figure and alias matching: ACE, IDE, MMP9, BACE1

Caption: APP is synthesized in the ER and gets transported to the Golgi apparatus where it is packaged to vesicles (orange circles) for delivery to the cell surface (Step 1.). APP that does not get processed by the α-secretase in the secretary pathway is internalized into endosomes (Large blue circles), which are acidic compartments (Steps 2 and 3). BACE1 cleaves APP in the endosome to generate CTFβ, which is then processed to Aβ by γ-secretase within the endosome (Step 4). In neurons, a large fraction of the Aβ generated in this compartment is degraded by ECE and unknown proteases (Step 5). Aβ that escapes this pathway may be transported to the lysosome and degraded (Step 6). Alternatively, Aβ containing recycling vesicles (small blue circles) can be recycled to the cell surface either via the Golgi apparatus (Steps 7 and 8)or directly from the endosome to the cell surface (Step 9). Aβ may be released from recycling vesicles to the UPS for degradation (Step 10) or get degraded at the cell surface by other known pathways such as NEP, IDE, MMP-9 or by other unidentified pathways. The Aβ that escapes degradation may be drained into the cerebrospinal fluid or cleared into the lymphatic or vascular circulation. Failure of all these redundant turnover mechanisms will lead to accumulation and aggregation of Aβ into SP and as CVAP.
